Representative figure of key pathways altered by homocysteine
Uncovering Hyperhomocysteinemia: Global Risk Patterns and Molecular Disruption in Brain and Vascular Health. Osmar Vieira Ramires Júnior, et al. J Neurochem. 2025 Dec 22;169(12). PMC12721006, F2

Representative figure of key pathways altered by homocysteine. Each pathway is composed of signaling proteins that have been previously reported to be dysregulated in hyperhomocysteinemia (HHcy). Metabolic dysfunction, oxidative stress, and inflammation occur in conjunction with epigenetic modifications. Together, these disrupted pathways contribute to HHcy‐related pathologies, which are primarily associated with neurodegenerative and cardiovascular diseases

Text mining of the figure suggests these Homo sapiens genes: SIAH1, TXNIP, MDM2, NLRP3, BAX, IL1B
